Pathway figure: The inflammasome pathway
Paper: The Role of Innate Immunity Receptors in the Pathogenesis of Inflammatory Bowel Disease. Paula Peruzzi Elia, et al. Mediators Inflamm. 2015;2015:936193. PMC4364059, F3
Possible Homo sapiens genes, matched automatically to the figure's text: NLRC4, NLRP3, CARD8, IL16

Caption: The inflammasome pathway. Depending on the type of stimulus and the type of cell or tissue, signaling through NLR proteins can activate different inflammasomes. Inflammasome is a multiprotein complex composed of NACHT LRR protein (NLRP) and apoptosis-associated speck-like protein containing CARD (ASC), which cleaves procaspase-1 (pro-casp-1) in caspase-1. Once activated, caspase-1 catalyzes the cleavage of pro-IL-18 and pro-IL-1β into IL-18 and IL-1β, respectively, promoting the inflammatory response.
